The α-KTx15 scorpion toxin (α-KTx15) Family (TC 8.B.8)
======================================================

Transporter Classification Database family. Class 8: Accessory Factors Involved in Transport; subclass 8.B: Ribosomally synthesized protein/peptide toxins/agonists that target channels and carriers. Superfamily: Defensin Superfamily.

Discrepin is a scorpion peptide that blocks preferentially the I(A) currents of the voltage-dependent K(+) channel of rat cerebellum granular cells. It was isolated from the venom of the buthid scorpion Tityus discrepans and contains 38 amino acid residues with a pyroglutamic acid at the N-terminal site. Discrepin has the lowest sequence identity (approx. 50%) among the six members of the α-KTx15 sub-family of scorpion toxins (Romeo et al., 2008).